Compound: S-Acetylphosphopantetheine
KEGG compound C03725

[Properties]
Formula: C13H25N2O8PS
Exact mass: 400.1069
Mol weight: 400.385

[Reactions]
S-Acetylphosphopantetheine + Holo-[citrate (pro-3S)-lyase] <=> Pantetheine 4'-phosphate + Acetyl-[citrate (pro-3S)-lyase] (R04588, EC 2.3.1.49)

[Cross-references]
PubChem: 6490
ChEBI: 28228
PDB-CCD: 6VG[PDBj]
3DMET: B00628
NIKKAJI: J2.745.217E
